MNXR140950: cardiolipin synthase (CMP-forming)

Reaction: H(+) (MNXM1) + ethanolamine (MNXM218) + a cardiolipin (MNXM731146) = phosphatidylglycerol 12:0 (MNXM730279) + a phosphatidylethanolamine (MNXM734020)
Mass and charge balanced.
EC numbers: 2.7.8.41 (cardiolipin synthase (CMP-forming))

The same reaction in each source database:
- MetaCyc RXN0-7012: a phosphatidylethanolamine + a phosphatidylglycerol => a cardiolipin + ethanolamine
